MNXR164367: reaction in the MetaNetX namespace

Reaction: a 2,3-dihydroxybenzoyl-[aryl-carrier protein] (MNXM1089652) + O-[S-(L-arginyl)pantetheine-4'-phosphoryl]serine residue (MNXM743470) = an aryl-carrier protein (MNXM1089678) + H(+) (MNXM1) + a 2,3-dihydroxybenzoyl-L-arginyl-[L-arginyl-carrier protein] (MNXM743862)
Mass and charge balanced.
Compounds:
- a 2,3-dihydroxybenzoyl-[aryl-carrier protein] (MNXM1089652; metacycM:23-dihydroxybenzoyl-acp), C21H29N3O11PS*2, charge -1, SMILES [*]N[C@@H](COP(=O)([O-])OCC(C)(C)[C@@H](O)C(=O)NCCC(=O)NCCSC(=O)C1=C(O)C(O)=CC=C1)C([*])=O
- O-[S-(L-arginyl)pantetheine-4'-phosphoryl]serine residue (MNXM743470; chebi:144966), C20H39N7O9PS*2, charge 1, SMILES [*]N[C@@H](COP(=O)([O-])OCC(C)(C)[C@@H](O)C(=O)NCCC(=O)NCCSC(=O)[C@@H]([NH3+])CCCNC(N)=[NH2+])C([*])=O
- an aryl-carrier protein (MNXM1089678; metacycM:Aryl-Carrier-Proteins), C14H25N3O8PS*2, charge -1, SMILES [*]N[C@@H](COP(=O)([O-])OCC(C)(C)[C@@H](O)C(=O)NCCC(=O)NCCS)C([*])=O
- H(+) (MNXM1; mnx:PROTON), H, charge 1, SMILES [H+]
- a 2,3-dihydroxybenzoyl-L-arginyl-[L-arginyl-carrier protein] (MNXM743862; metacycM:DHB-Arginyl-Arginyl-Carrier-Proteins), C27H42N7O12PS*2, charge 0, SMILES [*]N[C@@H](COP(=O)([O-])OCC(C)(C)[C@@H](O)C(=O)NCCC(=O)NCCSC(=O)[C@H](CCCNC(N)=[NH2+])NC(=O)C1=CC=CC(O)=C1O)C([*])=O
EC numbers: 2.3.1

The same reaction in each source database:
- MetaCyc RXN-19501: a 2,3-dihydroxybenzoyl-[aryl-carrier protein] + an L-arginyl-[L-arginyl-carrier protein] => a 2,3-dihydroxybenzoyl-L-arginyl-[L-arginyl-carrier protein] + an aryl-carrier protein + H+
